Ligand: S24773
Type: synthetic organic

Targets:
1. MT1 receptor [MTNR1A] (agonist, full agonist; pKi 7.1; human; PMID 12764576)
2. MT2 receptor [MTNR1B] (agonist, partial agonist; pKi 9.3-9.6; human; PMID 12764576)